hydrogen cyanide aminohydrolase
KEGG reaction R00152

## Equation
Hydrogen cyanide + 2 H2O <=> Ammonia + Formate

## Compounds
H2O (C00001, H2O)
Ammonia (C00014, NH3)
Formate (C00058, CH2O2)
Hydrogen cyanide (C01326, CHN)

## Substrate-product pairs
Ammonia / Hydrogen cyanide (RC03209)
Formate / Hydrogen cyanide (RC03210)

## Pathways
Cyanoamino acid metabolism (map00460)
Metabolic pathways (map01100)

## Enzymes
(EC 3.5.5.-)

## Orthologs
cyanide dihydratase (cynD, K18282)

## Comment
cyanide dihydratase, CynD
